OptFlux repository model iCY1106: Biosynthesis of other secondary metabolites:Tropane, piperidine and pyridine alkaloid biosynthesis
Organism: an organism that the file does not name
2 reactions and 5 genes.

1. esterase/lipase, EC 3.1.1.-
   water + ecgonine methyl ester <-> methanol + ecgonine  (mitochondrion)
   Genes: (MA-162-236) or (MA-112-20)

2. esterase/lipase, EC 3.1.1.-
   water + ecgonine methyl ester <-> methanol + ecgonine  (cytoplasm)
   Genes: (MA-162-44) or (MA-182-170) or (MA-213-67)